Fkrp mouse PMID:28663375
GO-CAM causal activity model. Organism: Mus musculus.
Gene products: Fkrp

Activities:
1. activity of Fkrp [mutant phenotype: PMID 28663375]
   is causally upstream of or within response to activity [mutant phenotype: PMID 28663375]
2. activity of Fkrp [mutant phenotype: PMID 28663375]
   is causally upstream of or within oxygen metabolic process [mutant phenotype: PMID 28663375]
3. activity of Fkrp [mutant phenotype: PMID 28663375]
   is causally upstream of or within heart development [mutant phenotype: PMID 28663375]